# Dihydropyrimidinase (DPYS, UniProt Q14117)

Organism: Homo sapiens
Cofactors: 8 Zinc (II) ion
EC: 3.5.2.2
Copies in the complex: 4

## Function
Catalyzes the second step of the reductive pyrimidine degradation, the reversible hydrolytic ring opening of dihydropyrimidines. Can catalyze the ring opening of 5,6-dihydrouracil to N-carbamyl-alanine and of 5,6-dihydrothymine to N-carbamyl-amino isobutyrate.

## Reactions catalysed
Dihydrouracil + Water <=> Ureidopropionic acid
Dihydrouracil + Water => Ureidopropionic acid
Dihydrothymine + Water => Ureidoisobutyric acid
5,6-Dihydro-5-fluorouracil + Water => α-Fluoro-β-ureidopropionic acid